PDGF (platelet-derived growth factors)
Signalling relations curated in SPIKE. Organism: Homo sapiens.

- Family with members: PDGFD, PDGFB, PDGFA, PDGFC
- Downstream: PDGF activates (+) PDGFR by physical interaction, acting on PDGFRA [Lei 2010, PMID 19931527] [Lei 2011, PMID 21357737]